Nfix mouse PMID:23964093
Organism: Mus musculus
Type: Gene Ontology causal activity model

Activities:
1. activity of Nfix [PMID 23964093]
   occurs in: neural stem cell [PMID 23964093]
   part of: cell quiescence [PMID 23964093]
2. activity of Nfix [PMID 23964093]
   occurs in: neural stem cell [PMID 23964093]
   part of: cellular response to BMP stimulus [PMID 23964093]
3. activity of Nfix [PMID 23964093]
   occurs in: neural stem cell [PMID 23964093]
   part of: gene expression [PMID 23964093]
4. activity of Nfix [PMID 23964093]
   part of: hippocampus development [PMID 23964093]
5. chromatin binding, enabled by Nfix [PMID 23964093]
   part of: transcription by RNA polymerase II [PMID 23964093]
6. activity of Nfix [PMID 23964093]
   part of: brain development [PMID 23964093]

Gene products: Nfix